Drug: Itasetron (USAN/INN)
KEGG drug D04642

## Properties
* Formula: C16H20N4O2
* Exact mass: 300.1586
* Mol weight: 300.36

## Efficacy
* Antianxiety, Antidepressant, Anti-emetic, Serotonin 5-HT3 receptor antagonist

## Pathways of the targets
* Serotonergic synapse (hsa04726)

## Class
* Gastrointestinal agent
* DG01489  5-HT3-receptor antagonist
* DG01762  Antiemetic

## Classification
* Drug groups > Gastrointestinal agent > DG01489  5-HT3-receptor antagonist > DG01240  Itasetron
* Drug groups > Gastrointestinal agent > DG01762  Antiemetic > DG01240  Itasetron
* Target-based classification of drugs > Ion channels > Ligand-gated ion channels > Serotonin > HTR3

## Comment
* Chemical structure group: DG01240

## Cross-references
* CAS: 123258-84-4
* PubChem: 47206485
* LigandBox: D04642
* J-GLOBAL: J336.600F
